Fatty Acids, Volatile
Ovis aries, Comparative Toxicogenomics Database, MeSH D005232

Effects on cell and tissue processes:
- [calcium propionate affects regulation of fatty acid metabolic process] which results in increased abundance of Fatty Acids, Volatile, in Rumen (PMID 34208526)
